Curated chemical-gene interactions, Comparative Toxicogenomics Database
Organism: Micropogonias undulatus

The compound binds to protein:
- ESR1, ESR2A, ESR2B (PMID 15001543)

Compound: afimoxifene (MeSH C016601)
